Isoprenoid biosynthesis in Leucosceptrum canum (Hairy white-wand) (Clerodendron leucosceptrum)

Class: Isoprenoid biosynthesis

Member: Geranylfarnesyl diphosphate synthase, chloroplastic, gene GFDPS, UniProt A0A0U3BRC5, EC 2.5.1.81
  isopentenyl diphosphate + (2E,6E,10E)-geranylgeranyl diphosphate => (2E,6E,10E,14E)-geranylfarnesyl diphosphate + diphosphate [RHEA:25694] PMID:26941091
  2 isopentenyl diphosphate + (2E,6E)-farnesyl diphosphate => (2E,6E,10E,14E)-geranylfarnesyl diphosphate + 2 diphosphate [RHEA:66852] PMID:26941091
  3 isopentenyl diphosphate + (2E)-geranyl diphosphate => (2E,6E,10E,14E)-geranylfarnesyl diphosphate + 3 diphosphate [RHEA:66856] PMID:26941091
  4 isopentenyl diphosphate + dimethylallyl diphosphate => (2E,6E,10E,14E)-geranylfarnesyl diphosphate + 4 diphosphate [RHEA:66860] PMID:26941091
  Cofactors: Mg(2+)
  Location: Plastid, chloroplast
  Evidence for the pathway: experimental (PMID:26941091)
